Drug: Voglibose (JP18/USAN/INN)
KEGG drug D01665
Also called: Basen (TN)

## Properties
Formula: C10H21NO7
Exact mass: 267.1318
Mol weight: 267.28

## Efficacy
Antidiabetic, alpha-Glucosidase inhibitor

## Targets
GAA
GANC
MGAM

## Pathways of the targets
Galactose metabolism (hsa00052)
Starch and sucrose metabolism (hsa00500)
Carbohydrate digestion and absorption (hsa04973)

## Class
Antidiabetic agent
DG02044  Hypoglycemic agent
DG01663  alpha-Glucosidase inhibitor

## Classification
Anatomical Therapeutic Chemical (ATC) classification > A ALIMENTARY TRACT AND METABOLISM > A10 DRUGS USED IN DIABETES > A10B BLOOD GLUCOSE LOWERING DRUGS, EXCL. INSULINS > A10BF Alpha glucosidase inhibitors > A10BF03 Voglibose
Therapeutic category of drugs in Japan > 3  Agents affecting metabolism > 39  Other agents affecting metabolism > 396  Antidiabetic agents > 3969  Others
Drug groups > Antidiabetic agent > DG02044  Hypoglycemic agent > DG01663  alpha-Glucosidase inhibitor
Drug classes > Antidiabetic agent > DG01663  alpha-Glucosidase inhibitor
Drug classes > Antidiabetic agent > DG02044  Hypoglycemic agent
Target-based classification of drugs > Enzymes > Hydrolases (EC3) > Glycosidases > GAA
Target-based classification of drugs > Enzymes > Hydrolases (EC3) > Glycosidases > GANC
Target-based classification of drugs > Enzymes > Hydrolases (EC3) > Glycosidases > MGAM
Drugs listed in the Japanese Pharmacopoeia > Chemicals

## Comment
alpha-glucosidase inhibitors
Therapeutic category: 3969
ATC code: A10BF03
Product: D01665<JP>
Product (mixture): D10160<JP>

## Cross-references
CAS: 83480-29-9
PubChem: 7848728
PDB-CCD: VOG[PDBj]
LigandBox: D01665
NIKKAJI: J248.129D J556.821H
